Regulon: HdfR regulon
Species: Escherichia coli K-12 MG1655
Database: RegulonDB 14.5
Description: "Hns-dependent flhDCregulator," HdfR, negatively regulates the expression of the flagellar master operon, flhDC and positively regulates the expression of the gltBD operon H-NS is a direct activator of the flhDC operon and represses transcription of hdfR. HdfR is a transcriptional regulator that belongs to the LysR family. It consist of two domains, an amino-terminal domain that contains a potential helix-turn-helix DNA-binding motif and a carboxy-terminal domain involved in co-inducer recognition. Little is known about the regulatory role of HdfR, and the binding sites for this transcription factor have not yet been determined. In systematic studies of oligomerization, it was shown that some members of the LysR family, like HdfR, interact with other members of the family to form heterodimers, but the physiological significance of this is unknown [] The hdfR gene loss of function caused by an amino acid change of glutamate to lysine favored NADPH availability in E.
Encoded by: hdfR
Also called: YifA; HdfR; YifD
Active forms: HdfR
Regulator type: transcription factor
Targets: 6 genes (4 activated, 2 repressed, 0 both)
Site symmetry: inverted-repeat

Regulated transcription units and genes:
- gltBDF (promoter gltBp, sigma70): gltB, glutamate synthase subunit GltB; gltD, glutamate synthase subunit GltD; gltF, periplasmic protein GltF
    activator; strong evidence (binding of purified proteins). PMID 21034467
- yifE: maoP, macrodomain Ori protein
    activator; weak evidence (gene expression analysis). PMID 28484043
- gltBDF (promoter gltBp2, sigma38): gltB, glutamate synthase subunit GltB; gltD, glutamate synthase subunit GltD; gltF, periplasmic protein GltF
    activator; strong evidence (binding of purified proteins). PMID 21034467
- flhDC (promoter flhDp, sigma70): flhD, DNA-binding transcriptional dual regulator FlhD; flhC, DNA-binding transcriptional dual regulator FlhC
    repressor; strong evidence (binding of purified proteins; gene expression analysis). PMID 10913108
